Cacybp: innate immunity interactions
Curated in InnateDB. Organism: Mus musculus.

Eed interacts with Cacybp (physical association). coimmunoprecipitation, stem cell, embryo, PMID 24457600; affinity chromatography technology, PMID 24457600
SKP1 interacts with Cacybp (physical association). affinity chromatography technology, PMID 15996101; nuclear magnetic resonance, PMID 15996101